A human disease entry

## Genes
* ADAMTS13 (ADAM metallopeptidase with thrombospondin type 1 motif 13)

## Networks
* Coagulation cascade (nt06514)

## Drugs
* Ticlopidine hydrochloride
* Apadamtase alfa and cinaxadamtase alfa
* Caplacizumab

Name of this disease: Thrombotic thrombocytopenic purpura
KEGG disease H00225
Also called: Moschcowitz disease; Schulman-Upshaw syndrome
Category: Cardiovascular disease

Thrombotic thrombocytopenic purpura (TTP) is caused by mutation in the ADAMTS13 gene and characterized by microangiopathic hemolytic anemia and thrombocytopenia. The idiopathic forms were found to have acquired autoantibody inhibitors of the ADAMTS13 metalloprotease.

## Classification
* Human diseases in ICD-11 classification > 03 Diseases of the blood or blood-forming organs > Coagulation defects, purpura or other haemorrhagic or related conditions > 3B64  Thrombocytopenia
* Pathway-based classification of diseases > Immune system > nt06514  Coagulation cascade

## Cross-references
* ICD-11: 3B64.14
* MeSH: D011697
* OMIM: 274150

## References
* Sadler JE. Von Willebrand factor, ADAMTS13, and thrombotic thrombocytopenic purpura. Blood 112:11-8 (2008) doi:10.1182/blood-2008-02-078170
* Tsai HM. Thrombotic thrombocytopenic purpura: a thrombotic disorder caused by ADAMTS13 deficiency. Hematol Oncol Clin North Am 21:609-32, v (2007) doi:10.1016/j.hoc.2007.06.003
* Sadler JE. Thrombotic thrombocytopenic purpura: a moving target. Hematology Am Soc Hematol Educ Program 415-20 (2006) doi:10.1182/asheducation-2006.1.415
